Pathway: L-methionine biosynthesis via salvage pathway
Organism: Acaryochloris marina (strain MBIC 11017)

Class: Amino-acid biosynthesis

Sub-pathway: L-methionine from S-methyl-5-thio-alpha-D-ribose 1-phosphate
Step 1 of 6: Methylthioribose-1-phosphate isomerase, gene mtnA (AM1_5185), UniProt B0C8J2, EC 5.3.1.23
  5-(methylsulfanyl)-alpha-D-ribose 1-phosphate = 5-(methylsulfanyl)-D-ribulose 1-phosphate [RHEA:19989]
  Function: Catalyzes the interconversion of methylthioribose-1-phosphate (MTR-1-P) into methylthioribulose-1-phosphate (MTRu-1-P).
  Evidence for the pathway: by sequence model
